SAM1 (SGD:S000004170)
GO-CAM causal activity model. Organism: Saccharomyces cerevisiae S288C.

Annotated activities:
- SAM1 has methionine adenosyltransferase activity [genetic interaction: PMID 3316224]
- SAM1 acts in L-methionine salvage [mutant phenotype: PMID 4580557]
- SAM1 acts in S-adenosylmethionine biosynthetic process [mutant phenotype: PMID 17426150]
Other statements:
- SAM1 (active in cytoplasmic stress granule (existence overlaps cellular response to glucose starvation)) [direct assay: PMID 42505377]
- SAM1 (active in cytosol) [direct assay: PMID 42505377]
- SAM1 (located in cytoplasm) [high throughput direct assay: PMID 11914276]
- SAM1 (located in cytoplasm) [high throughput direct assay: PMID 14562095]
- SAM1 (located in cytoplasmic stress granule) [high throughput direct assay: PMID 26777405]